Ortholog: AP-1 complex subunit mu
KEGG ortholog K12393
Symbol: AP1M

Pathways:
- Lysosome (map04142)
- Human immunodeficiency virus 1 infection (map05170)

Functional classification:
- KEGG Orthology (KO) > Brite Hierarchies > Protein families: genetic information processing > Membrane trafficking
- Membrane trafficking > Endosome - Golgi transport > Others > AP-1 complex

Genes in model organisms:
- Homo sapiens (human): AP1M2, AP1M1
- Mus musculus (house mouse): Ap1m1, Ap1m2
- Drosophila melanogaster (fruit fly): AP-1mu
- Caenorhabditis elegans (nematode): apm-1, unc-101
- Saccharomyces cerevisiae (budding yeast): APM1
- Arabidopsis thaliana (thale cress): AT1G10730, HAP13
- Rattus norvegicus (rat): Ap1m1, Ap1m2
- Danio rerio (zebrafish): ap1m1, ap1m2, ap1m3
- Schizosaccharomyces pombe (fission yeast): apm1
- Oryza sativa japonica (Japanese rice): 4324247, 4339486

Cross-references:
- TC: 9.B.278.1.1

References:
- Ghosh P and Kornfeld S. AP-1 binding to sorting signals and release from clathrin-coated vesicles is regulated by phosphorylation. J Cell Biol 160:699-708 (2003) doi:10.1083/jcb.200211080
- Nakayama Y et al. The medium chains of the mammalian clathrin-associated proteins have a homolog in yeast. Eur J Biochem 202:569-74 (1991) PMID:1761056
